RHEA:83443: N(alpha)-formyl-L-methionyl-L-leucyl-L-phenylalanine + H2O = L-leucyl-L-phenylalanine + N(alpha)-formyl-L-methionine

Participants:
- N(alpha)-formyl-L-methionyl-L-leucyl-L-phenylalanine [N-formyl-L-methionyl-L-leucyl-L-phenylalaninate]: CHEBI:194314; formula C21H30N3O5S, charge -1; SMILES CSCC[C@H](NC=O)C(=O)N[C@@H](CC(C)C)C(=O)N[C@@H](Cc1ccccc1)C(=O)[O-]
- H2O [water]: CHEBI:15377; formula H2O, charge 0; SMILES O
- L-leucyl-L-phenylalanine [Leu-Phe zwitterion]: CHEBI:233080; formula C15H22N2O3, charge 0; SMILES CC(C)C[C@H]([NH3+])C(=O)N[C@@H](Cc1ccccc1)C(=O)[O-]
- N(alpha)-formyl-L-methionine [N-formyl-L-methioninate]: CHEBI:57809; formula C6H10NO3S, charge -1; SMILES CSCC[C@H](NC=O)C(=O)[O-]
Reaction SMILES (left to right): [H]C(=O)N[C@@H](CCSC)C(=O)N[C@@H](CC(C)C)C(=O)N[C@@H](CC1=CC=CC=C1)C(=O)[O-].[H]O[H]>>CC(C)C[C@H]([NH3+])C(=O)N[C@@H](CC1=CC=CC=C1)C(=O)[O-].[H]C(=O)N[C@@H](CCSC)C(=O)[O-]
Status: approved, chemically balanced.

Enzymes curated in Swiss-Prot (6 proteins, 6 organisms):
- Rattus norvegicus (Rat): Apeh, Acylamino-acid-releasing enzyme (P13676; physiological direction left-to-right; experimental; PMID:15938642)
- Bos taurus (Bovine): APEH, Acylamino-acid-releasing enzyme (P80227; physiological direction left-to-right; by similarity)
- Homo sapiens (Human): APEH, Acylamino-acid-releasing enzyme (P13798; physiological direction left-to-right; by similarity)
- Mus musculus (Mouse): Apeh, Acylamino-acid-releasing enzyme (Q8R146; physiological direction left-to-right; by similarity)
- Oryctolagus cuniculus (Rabbit): APEH, Acylamino-acid-releasing enzyme (P25154; physiological direction left-to-right; by similarity)
- Sus scrofa (Pig): APEH, Acylamino-acid-releasing enzyme (P19205; physiological direction left-to-right; by similarity)

Literature: PMID:15938642, PMID:1547272
